Organism: Homo sapiens

Subunits:
26S protease regulatory subunit 4 (PSMC1, UniProt P62191). The 26S protease is involved in the ATP-dependent degradation of ubiquitinated proteins. The regulatory (or ATPase) complex confers ATP dependency and substrate specificity to the 26S complex.
26S protease regulatory subunit 7 (PSMC2, UniProt P35998). The 26S protease is involved in the ATP-dependent degradation of ubiquitinated proteins. The regulatory (or ATPase) complex confers ATP dependency and substrate specificity to the 26S complex. In case of HIV-1 infection, positive modulator of Tat-mediated transactivation.
26S protease regulatory subunit 6A (PSMC3, UniProt P17980). The 26S protease is involved in the ATP-dependent degradation of ubiquitinated proteins. The regulatory (or ATPase) complex confers ATP dependency and substrate specificity to the 26S complex (By similarity). In case of HIV-1 infection, suppresses Tat-mediated transactivation.
26S protease regulatory subunit 6B (PSMC4, UniProt P43686). The 26S protease is involved in the ATP-dependent degradation of ubiquitinated proteins. The regulatory (or ATPase) complex confers ATP dependency and substrate specificity to the 26S complex.
26S protease regulatory subunit 8 (PSMC5, UniProt P62195). The 26S protease is involved in the ATP-dependent degradation of ubiquitinated proteins. The regulatory (or ATPase) complex confers ATP dependency and substrate specificity to the 26S complex.
26S protease regulatory subunit 10B (PSMC6, UniProt P62333). The 26S protease is involved in the ATP-dependent degradation of ubiquitinated proteins. The regulatory (or ATPase) complex confers ATP dependency and substrate specificity to the 26S complex.
26S proteasome non-ATPase regulatory subunit 1 (PSMD1, UniProt Q99460). Acts as a regulatory subunit of the 26 proteasome which is involved in the ATP-dependent degradation of ubiquitinated proteins.
26S proteasome non-ATPase regulatory subunit 10 (PSMD10, UniProt O75832). Acts as a chaperone during the assembly of the 26S proteasome, specifically of the PA700/19S regulatory complex (RC). In the initial step of the base subcomplex assembly is part of an intermediate PSMD10:PSMC4:PSMC5:PAAF1 module which probably assembles with a PSMD5:PSMC2:PSMC1:PSMD2 module. Independently of the proteasome, regulates EGF-induced AKT activation through inhibition of the RHOA/ROCK/PTEN pahway, leading to prolonged AKT activation. Plays an important role in RAS-induced tumorigenesis.
26S proteasome non-ATPase regulatory subunit 11 (PSMD11, UniProt O00231). Component of the lid subcomplex of the 26S proteasome, a multiprotein complex involved in the ATP-dependent degradation of ubiquitinated proteins. In the complex, PSMD11 is required for proteasome assembly. Plays a key role in increased proteasome activity in embryonic stem cells (ESCs): its high expression in ESCs promotes enhanced assembly of the 26S proteasome, followed by higher proteasome activity.
26S proteasome non-ATPase regulatory subunit 12 (PSMD12, UniProt O00232). Acts as a regulatory subunit of the 26S proteasome which is involved in the ATP-dependent degradation of ubiquitinated proteins.
26S proteasome non-ATPase regulatory subunit 13 (PSMD13, UniProt Q9UNM6). Acts as a regulatory subunit of the 26S proteasome which is involved in the ATP-dependent degradation of ubiquitinated proteins.
26S proteasome non-ATPase regulatory subunit 14 (PSMD14, UniProt O00487), EC 3.4.19.-. Metalloprotease component of the 26S proteasome that specifically cleaves 'Lys-63'-linked polyubiquitin chains. The 26S proteasome is involved in the ATP-dependent degradation of ubiquitinated proteins. Plays a role in response to double-strand breaks (DSBs): acts as a regulator of non-homologous end joining (NHEJ) by cleaving 'Lys-63'-linked polyubiquitin, thereby promoting retention of JMJD2A/KDM4A on chromatin and restricting TP53BP1 accumulation. Also involved in homologous recombination repair by promoting RAD51 loading.
26S proteasome non-ATPase regulatory subunit 2 (PSMD2, UniProt Q13200). Acts as a regulatory subunit of the 26 proteasome which is involved in the ATP-dependent degradation of ubiquitinated proteins.
26S proteasome non-ATPase regulatory subunit 3 (PSMD3, UniProt O43242). Acts as a regulatory subunit of the 26 proteasome which is involved in the ATP-dependent degradation of ubiquitinated proteins.
26S proteasome non-ATPase regulatory subunit 4 (PSMD4, UniProt P55036). Binds and presumably selects ubiquitin-conjugates for destruction. Displays selectivity for longer polyubiquitin chains. Modulates intestinal fluid secretion.
26S proteasome non-ATPase regulatory subunit 5 (PSMD5, UniProt Q16401). Acts as a chaperone during the assembly of the 26S proteasome, specifically of the base subcomplex of the PA700/19S regulatory complex (RC). In the initial step of the base subcomplex assembly is part of an intermediate PSMD5:PSMC2:PSMC1:PSMD2 module which probably assembles with a PSMD10:PSMC4:PSMC5:PAAF1 module followed by dissociation of PSMD5.
26S proteasome non-ATPase regulatory subunit 6 (PSMD6, UniProt Q15008). Acts as a regulatory subunit of the 26S proteasome which is involved in the ATP-dependent degradation of ubiquitinated proteins.
26S proteasome non-ATPase regulatory subunit 7 (PSMD7, UniProt P51665). Acts as a regulatory subunit of the 26S proteasome which is involved in the ATP-dependent degradation of ubiquitinated proteins.
26S proteasome non-ATPase regulatory subunit 8 (PSMD8, UniProt P48556). Acts as a regulatory subunit of the 26S proteasome which is involved in the ATP-dependent degradation of ubiquitinated proteins. Necessary for activation of the CDC28 kinase.
26S proteasome non-ATPase regulatory subunit 9 (PSMD9, UniProt O00233). Acts as a chaperone during the assembly of the 26S proteasome, specifically of the base subcomplex of the PA700/19S regulatory complex (RC). During the base subcomplex assembly is part of an intermediate PSMD9:PSMC6:PSMC3 module, also known as modulator trimer complex; PSMD9 is released during the further base assembly process.

Enzyme or complex: PA700 complex